SynGO synapse annotation of Oprd1
GO-CAM causal activity model. Organism: Rattus norvegicus.
Rationale: The paper describes the subcellular localization of delta-type opioid receptors in the axon terminals of the cervical spinal cord. Figure 3 and 5a shows that in axon terminals, immunoreactivity is localized to the membranes and lumen of dense-core vesicles (Fig. 3) at the peripheral portion of the axon terminal, away from the synaptic specialization. Figure 3A shows labelling at segments of the axonal plasma membrane. Figure 3B and 5a show an axon terminal with immunoreactivity located along the dcv and a segment of the plasma membrane. The paper reports that in axon terminals, immunoperoxidase could also be localized to membranes of numerous small clear vesicles.. Experimental description: 'For light and electron microscopy, adult male Sprague-Dawley rats (200&300 gm) were deeply anesthetized with sodium pentobarbital (50 mg/kg i.p.) and perfused through the ascending aorta with 50 ml of 3.75% acrolein...'
Gene products: Oprd1

Annotated activities:
1. activity of Oprd1 [PMID 7666182]
   occurs in: neuronal dense core vesicle (part of spinal cord) [PMID 7666182]